A mathematical model (Xenopus laevis)

Compartments: Cell (size 1) GO:0005737

Species
- cyclin: symbol C; initial 0; InterPro IPR006670
- cdc2k: symbol M; initial 0; UniProt P35567 cdk1-a; UniProt P24033 cdk1-b
- protease: symbol X; initial 0; GO:0008233
- cyclin inhibitor: symbol Y; initial 0
- complex inhibitor-cyclin: symbol Z; initial 0; InterPro IPR006670

Reactions
1. creation of cyclin: (nothing) => cyclin
   rate = vi
   with vi = 0.1
   GO:0006412
2. desinhibition of cyclin: complex inhibitor-cyclin => cyclin
   rate = alpha * d1 * Z
   with alpha = 0.1, d1 = 0.05
   GO:0044257
3. degradation of inhibited cyclin: complex inhibitor-cyclin => cyclin inhibitor
   rate = alpha * kd * Z
   with kd = 0.02, alpha = 0.1
   GO:0008054
4. creation of cyclin inhibitor: (nothing) => cyclin inhibitor
   rate = vs
   with vs = 0.2
   GO:0006412
5. degradation of cyclin inhibitor: cyclin inhibitor => (nothing)
   rate = d1 * Y
   with d1 = 0.05
   GO:0044257
6. cdc2 kinase triggered degration of cyclin: cyclin => (nothing)
   modifier: protease (raises the rate)
   rate = C * k1 * X * (C + K5)^(-1)
   with k1 = 0.5, K5 = 0.02
   GO:0008054
7. default degradation of cyclin: cyclin => (nothing)
   rate = C * kd
   with kd = 0.02
   GO:0008054
8. activation of cdc2 kinase: (nothing) => cdc2k
   rate = (1 + (-1) * M) * V1 * (K1 + (-1) * M + 1)^(-1)
   with K1 = 0.1
   GO:0045737
9. deactivation of cdc2 kinase: cdc2k => (nothing)
   rate = M * V2 * (K2 + M)^(-1)
   with V2 = 0.25, K2 = 0.1
   GO:0045736
10. activation of cyclin protease: (nothing) => protease
   rate = V3 * (1 + (-1) * X) * (K3 + (-1) * X + 1)^(-1)
   with K3 = 0.2
11. deactivation of cyclin protease: protease => (nothing)
   rate = V4 * X * (K4 + X)^(-1)
   with K4 = 0.1, V4 = 0.1
12. reaction8: cyclin + cyclin inhibitor => complex inhibitor-cyclin
   rate = a1 * C * Y
   with a1 = 0.05
13. reaction9: complex inhibitor-cyclin => cyclin + cyclin inhibitor
   rate = a2 * Z
   with a2 = 0.05
   GO:0043241

Rules and equations
- V3 = M * V3p
- V1 = C * V1p * (C + K6)^(-1)

Parameters
K6 = 0.3; V1p = 0.75; V3p = 0.3

This is gardner1 (SBML model, repository ICB-DCM/solverstudy).

Organism: Xenopus laevis